(13S,14R)-13-O-acetyl-1,8-dihydroxy-N-methylcanadine (cpd34744) in ModelSEED biochemistry

formula C23H26NO8, charge 1, mass 444.46; SMILES COc1ccc2c(c1OC)C(O)[N+]1(C)CCc3cc4c(c(O)c3[C@@H]1[C@H]2OC(C)=O)OCO4; InChIKey ZMVJJIWEZXWPAJ-DIOGXUQJSA-O

Synonyms: (13S,13aR)-13-acetoxy-8,14-dihydroxy-9,10-dimethoxy-7-methyl-5,8,13,13a-tetrahydro-6H-[1,3]dioxolo[4,5-g]isoquinolino[3,2-a]isoquinolin-7-ium

MetaCyc CPD-14830; ChEBI 141642

Formed in:
- O2 + Reduced flavin + (13S,14R)-13-O-acetyl-1-hydroxy-N-methylcanadine <=> H2O + H+ + Flavin + (13S,14R)-13-O-acetyl-1,8-dihydroxy-N-methylcanadine (rxn46133, EC 1.14.14.fl)
- O2 + (13S,14R)-13-O-acetyl-1-hydroxy-N-methylcanadine + reduced [NADPH--hemoprotein reductase] <=> H2O + H+ + (13S,14R)-13-O-acetyl-1,8-dihydroxy-N-methylcanadine + oxidized [NADPH--hemoprotein reductase] (rxn54282)
Consumed in:
- (13S,14R)-13-O-acetyl-1,8-dihydroxy-N-methylcanadine <=> 3-O-acetyl-4'-O-demethylpapaveroxine (rxn44387)